1-nitronaphthalene
Macaca mulatta, Comparative Toxicogenomics Database, MeSH C016614

1-nitronaphthalene metabolite binds to protein:
- ACTB, ACTG1, ALB, ALDH2, ANXA6, CLIC1, ENO1, GSTP1, HBB, HPGD, HSPA9, HSPD1, MFAP4, MYL6, PRDX2, SELENBP1, SULT1A1, TGM2, TPM1, TUBA1A, TUBB (PMID 16453347)
